L-rhamnose degradation in Salmonella paratyphi C (strain RKS4594)

Class: Carbohydrate degradation

Sub-pathway: glycerone phosphate from L-rhamnose
Step 1 of 3: L-rhamnose isomerase, gene rhaA (SPC_4150), UniProt C0Q3L2, EC 5.3.1.14
  L-rhamnopyranose = L-rhamnulose [RHEA:23160]
  Cofactors: Mn(2+)
  Location: Cytoplasm
  Evidence for the pathway: by sequence model
Step 2 of 3: Rhamnulokinase, gene rhaB (SPC_4151), UniProt C0Q3L3, EC 2.7.1.5
  L-rhamnulose + ATP = L-rhamnulose 1-phosphate + ADP + H(+) [RHEA:20117]
  Cofactors: Mg(2+)
  Function: Involved in the catabolism of L-rhamnose (6-deoxy-L-mannose). Catalyzes the transfer of the gamma-phosphate group from ATP to the 1-hydroxyl group of L-rhamnulose to yield L-rhamnulose 1-phosphate.
  Evidence for the pathway: by sequence model
Step 3 of 3: Rhamnulose-1-phosphate aldolase, gene rhaD (SPC_4149), UniProt C0Q3L1, EC 4.1.2.19
  L-rhamnulose 1-phosphate = (S)-lactaldehyde + dihydroxyacetone phosphate [RHEA:19689]
  Cofactors: Zn(2+)
  Location: Cytoplasm
  Evidence for the pathway: by sequence model
